MNXR168822: reaction in the MetaNetX namespace

Reaction: reduced [NADPH--hemoprotein reductase] + 3beta-hydroxyandrost-5-en-17-one + O2 = oxidized [NADPH--hemoprotein reductase] + 3beta,7alpha-dihydroxyandrost-5-en-17-one + H2O
Not balanced or not checked.
Compounds:
- reduced [NADPH--hemoprotein reductase] (MNXM1090405; rheaG:11964)
- 3beta-hydroxyandrost-5-en-17-one (MNXM731293; chebi:28689), C19H28O2, charge 0, SMILES C[C@]12CC[C@H](O)CC1=CC[C@@H]1[C@@H]2CC[C@]2(C)C(=O)CC[C@@H]12
- O2 (MNXM735438; chebi:15379), O2, charge 0, SMILES O=O
- oxidized [NADPH--hemoprotein reductase] (MNXM1090406; rheaG:11965)
- 3beta,7alpha-dihydroxyandrost-5-en-17-one (MNXM91460; chebi:81471), C19H28O3, charge 0, SMILES C[C@]12CC[C@H](O)CC1=C[C@@H](O)[C@@H]1[C@@H]2CC[C@]2(C)C(=O)CC[C@@H]12
- H2O (WATER; mnx:WATER), H2O, charge 0, SMILES [H]O[H]

The same reaction in each source database:
- Rhea 46192: 3beta-hydroxyandrost-5-en-17-one + reduced [NADPH--hemoprotein reductase] + O2 = 3beta,7alpha-dihydroxyandrost-5-en-17-one + oxidized [NADPH--hemoprotein reductase] + H2O + H(+)
